Pathway figure: Extranuclear Signaling by Sex Steroid Receptors and Clinical Implications in Breast Cancer
Paper: Extranuclear Signaling by Sex Steroid Receptors and Clinical Implications in Breast Cancer. Viroj Boonyaratanakornkit, et al. Mol Cell Endocrinol. ;466:51-72. PMC5878997, F3
Candidate Homo sapiens genes, from OCR of the figure and alias matching: SRC, GRB2, EGF, DUSP6, CDK2, TF, EGFR, SP1, HBD

Caption: In the classic nuclear signaling pathway (1) progesterone activates progesterone receptor (PR) by binding and inducing conformational changes of the receptor causing in turn nuclear translocation, dimerization and binding to progesterone response elements (PRE) in the promoters or enhancer regions of PR target genes. Progestin treatment rapidly activates extranuclear signaling of a subpopulation of PR localized in the membrane or cytoplasm to transiently associate with c-Src through interaction with the PR polyproline domain (PPD) leading to activation of mitogen-activated protein kinase (MAPK), phosphatidylinositol 3-kinase (PI3K/Akt), or Janus kinase/signal transducers and activators of transcription (JAK/STAT) signaling pathways. Activated MAPK further regulates PR transcriptional activity through phosphorylation of PR, co-activators (1) or other transcription factors (2). Rapid progestin activation of MAPK can directly phosphorylate PR or co-activators (1) or promote PR phosphorylations through CK2 and CDK2 (see text for details). Alternatively, activation of various cytoplasmic signaling pathways may phosphorylate and increase transcriptional activity of other transcription factors, independent of PREs (2). Rapid extranuclear activation of ER/PR complexes by progestins activates MAPK leading to a formation of phospho-PR/MAPK/Msk1 (Mitogen and stress-activated protein kinase 1), chromatin remodeling and enhanced MMTV and PRE-containing gene transcription (3). PR extranuclear activation of Src/PI3K/Akt may stimulate focal adhesion kinase (FAK) or ribosomal S6 kinase 1 (RSK1) triggering actin cytoskeleton remodeling and promotion of cell motility (4). Alternatively, PR extranuclear signaling may cross-communicate with growth factor signaling such as epidermal growth factor (EGF) leading to activation of MAPK and downstream events (5). Membrane localized progestin receptor (mPR) unrelated to the classical PR mediates progestin extranuclear signaling through GPCR-like membrane proteins via modulation of adenylate cyclase (AC), cyclic adenosine monophosphate (cAMP) and protein kinase A (PKA). mPR has been reported to activate MAPK and PI3K/Akt signaling pathways. More work is needed to define the physiological significance of extranuclear mPR activation of these several cytoplasmic signaling pathways in BC cells.
